Schematic illustrating estrogen-dependent regulation of miRNA (miR)-34b expression, its target genes and tumor growth
miRNA-34b as a tumor suppressor in estrogen-dependent growth of breast cancer cells. Yee-Ming Lee, et al. Breast Cancer Res. 2011;13(6):R116-R116. PMC3326558, Figure 8

Schematic illustrating estrogen-dependent regulation of miRNA (miR)-34b expression, its target genes and tumor growth. The role of estrogen in the miR-34b-regulating pathway is shown. Under 17β-estradiol (E2)-free conditions, p53 and estrogen receptor (ER) bind to the miR-34b promoter and activate its transcription. However, in the presence of E2 or xenoestrogens, the activated ER disrupts the binding of the p53-ER complex to the miR-34b promoter region, which subsequently inhibits the tumor-suppressing network and promotes cell proliferation and tumor progression.

Automatic matches of the figure's words to Homo sapiens gene names (unchecked): TAM, JAG1, CCND1
